3-Hydroxybenzaldehyde (cpd01964) in ModelSEED biochemistry

formula C7H6O2, charge 0, mass 122.0; SMILES O=Cc1cccc(O)c1; InChIKey IAVREABSGIHHMO-UHFFFAOYSA-N

Synonyms: 3-formylphenol; m-formylphenol; m-hydroxybenzaldehyde; meta-hydroxybenzaldehyde

KEGG C03067; MetaCyc 3-OH-BENZALDEHYDE; ChEBI 16207

Formed in:
- NADP + 3-Hydroxybenzyl alcohol <=> NADPH + H+ + 3-Hydroxybenzaldehyde (rxn02887, EC 1.1.1.97)
- NAD + 3-Hydroxybenzyl alcohol <=> NADH + H+ + 3-Hydroxybenzaldehyde (rxn19227, EC 1.1.1.-, 1.1.1.90)
- ATP + NADPH + H+ + 3-Hydroxybenzoate <=> NADP + PPi + AMP + 3-Hydroxybenzaldehyde (rxn56618)
Consumed in:
- H2O + NADP + 3-Hydroxybenzaldehyde <=> NADPH + 2 H+ + 3-Hydroxybenzoate (rxn07481, EC 1.2.1.7)
- H2O + NAD + 3-Hydroxybenzaldehyde <=> NADH + 2 H+ + 3-Hydroxybenzoate (rxn07482, EC 1.2.1.28, 1.2.1.64)